Automatic matches of the figure's words to Homo sapiens gene names (unchecked): PON1, CSPG5, BCR, IGKV3D-20, CORD1

Caption: Diagram accentuating importance of CNS signaling pathways from the nucleus reticularis gigantocellularis (NGC) to survival movements and behavior. The NGC is located in the reticulospinal tract of the brainstem. It consists of giant pairs of monosynaptic command neurons that respond to glutamatergic stimuli. The NGC form a “first response” network that transmits novel information from the environment to all parts of the body. The network is very similar in form and function to those found in reptiles and fish. As with nearly all theoretical models describing signaling pathways regulating emotions, this model emphasizes ascending pathways to higher brain centers. Descending pathways are limited to the spinal cord. Missing entirely is the ANS neurohormonal pathway to the entire body via cardiovascular circulation. Adapted with permission from .
Paper: Wired to Connect: The Autonomic Socioemotional Reflex Arc. Robert J. Ludwig, et al. Front Psychol. 2022;13:841207. PMC9268160, F8
Pathway figure: Wired to Connect: The Autonomic Socioemotional Reflex Arc
